PRKG1 (protein kinase cGMP-dependent 1)
Homo sapiens, PhosphoSitePlus kinase-substrate dataset

Notation: residue and position, then seven residues on each side, with modifiable residues in lower case

Substrates (38):
- ARHGEF6 (Rac/Cdc42 guanine nucleotide exchange factor 6): S684 GSSTRkDsIPQVLLP (in vivo)
- ARPP19 (cAMP regulated phosphoprotein 19): S104 DLPQRkPsLVAskLA in Endosulfine (in vitro)
- CBS (cystathionine beta-synthase): S227 LDQYRNAsNPLAHYD in PALP (in vivo and in vitro); S525 YHSTGKSsQRQMVFG (in vivo and in vitro)
- CCDC80 (coiled-coil domain containing 80): S434 PQTTRRPsKATSLES (in vitro); S409 VITARRPsVsENLYP (in vitro)
- CFTR (CF transmembrane conductance regulator): S660 FSAERRNsILTETLH in CFTR_R (in vitro, cow kinase); S700 FGEKRkNsILNPINs in CFTR_R (in vitro, cow kinase)
- ENSA (endosulfine alpha): S109 DLPQRkssLVtskLA in Endosulfine (in vitro)
- FHOD1 (formin homology 2 domain containing 1): S1131 AARERKRsRGNRKsL (in vivo and in vitro)
- GATA4 (GATA binding protein 4): S262 IkPQRRLsAsRRVGL (in vivo and in vitro)
- GTF2I (general transcription factor IIi): S784 GVPFRRPstFGIPRL in GTF2I (in vivo and in vitro); S412 GIPFRRPstYGIPRL in GTF2I (in vivo and in vitro); S743 GVPFRRPstFGIPRL in GTF2I (in vivo); S371 GIPFRRPsTYGIPRL in GTF2I (in vivo)
- HRH1 (histamine receptor H1): S398 WKRLRsHsRQyVSGL in 7tm_1 (in vitro); S396 FTWKRLRsHsRQyVS in 7tm_1 (in vitro)
- HSPB1 (heat shock protein family B (small) member 1): T143 RCFtRkytLPPGVDP in HSP20 (in vitro); S15 FsLLrGPsWDPFrDW (in vitro); S82 RALsRQLssGVsEIr (in vitro); S78 PAysRALsRQLssGV (in vitro)
- HSPB6 (heat shock protein family B (small) member 6): S16 PSWLRRAsAPLPGLS in Crystallin (in vitro, cow kinase); S16 PSWLRRAsAPLPGLS in Crystallin (in vitro, mouse kinase)
- IRAG1 (inositol 1,4,5-triphosphate receptor associated 1): S689 NMPRRRVsVAVVPKF in MRVI1 (in vitro, cow kinase)
- LASP1 (LIM and SH3 protein 1): S146 MEPERRDsQDGssyR (in vivo and in vitro); S146 MEPERRDsQDGssyR (in vitro)
- LIPE (lipase E, hormone sensitive type): S853 IAEPMRRsVsEAALA (in vitro)
- ORAI1 (ORAI calcium release-activated calcium modulator 1): S34 sRRsRRRsGDGEPPG (in vivo)
- PAK1 (p21 (RAC1) activated kinase 1): S21 APPMRNtsTMIGAGs (in vitro)
- PDE5A (phosphodiesterase 5A): S102 GTPTRKIsAsEFDRP (in vitro); S102 GTPTRKIsAsEFDRP (in vitro, cow kinase)
- PPP1R14A (protein phosphatase 1 regulatory inhibitor subunit 14A): T38 QkRHARVtVkYDRRE in PP1_inhibitor (in vitro)
- PPP1R17 (protein phosphatase 1 regulatory subunit 17): T68 KKPRRKDtPALHIPP (in vitro, cow kinase); T119 kKPRRKDtPALHMSP (in vitro, cow kinase)
- PRKAR1A (protein kinase cAMP-dependent type I regulatory subunit alpha): S101 RRRRGAIsAEVYTEE (in vivo and in vitro)
- PRKG1 (protein kinase cGMP-dependent 1): S65 TQQAQKQsASTLQGE (in vitro); S81 RtKRQAIsAEPTAFD (in vitro); S65 TtRAQGIsAEPQTYR (in vivo and in vitro)
- PTS (6-pyruvoyltetrahydropterin synthase): S19 AQVSRRIsFSASHRL in PTPS (in vitro)
- RAP1B (RAP1B, member of RAS oncogene family): S179 PGkARKKsscQLL__ (in vitro)
- RAP1GAP2 (RAP1 GTPase activating protein 2): S7 _MFGRKRsVsFGGFG (in vivo and in vitro)
- RGS18 (regulator of G protein signaling 18): S216 PTNLRRRsRsFTCNE (in vivo)
- RGS2 (regulator of G protein signaling 2): S46 kDWKTRLsYFLQNSS (in vivo and in vitro); S64 kPKTGKKsKQQAFIk (in vivo and in vitro)
- RHOA (ras homolog family member A): S188 ARRGKKKsGCLVL__ (in vitro)
- SLC6A4 (solute carrier family 6 member 4): T276 SIWKGVKtsGKVVWV in SNF (in vivo and in vitro)
- SRF (serum response factor): T159 DNkLRRYtTFsKRkT in SRF-TF (in vitro)
- STMN1 (stathmin 1): S63 AAEERRksHEAEVLk in Stathmin (in vivo)
- TBXA2R (thromboxane A2 receptor): T332 TRPRRsLtLWPSLEY (in vitro); S330 LSTRPRRsLtLWPSL (in vitro); S331 sTRPRsLsLQPQLtQ (in vivo)
- TRPC1 (transient receptor potential cation channel subfamily C member 1): S206 SAKNKKDsLRHSRFR in TRP_2 (in vivo); T347 SGYRRKPtCKKIMTV (in vivo)
- TRPC3 (transient receptor potential cation channel subfamily C member 3): T11 SPSLRRMtVMREKGR (in vivo and in vitro); S336 KNDYRKLsMQCKDFV (in vivo and in vitro)
- TRPC6 (transient receptor potential cation channel subfamily C member 6): T70 RLAHRRQtVLREKGR (in vivo and in vitro); S322 KNDYKKLsMQCKDFV (in vitro)
- TSC2 (TSC complex subunit 2): S1364 IPIERVVssEGGRPs (in vivo)
- TTN (titin): S4099 sEQPGLFsEWLRNIE (in vitro); S4185 IQQGAKtsLQEEMDs (in vitro); S4092 ALQAAVAsEQPGLFs (in vitro); S4010 VRIEEGKsLRFPLAL (in vitro); S11878 KEEVVLKsVLRKRPE (in vitro)
- VASP (vasodilator stimulated phosphoprotein): T278 LARRRKAtQVGEktP (in vivo and in vitro); S239 GAKLRKVsKQEEASG (in vivo and in vitro); S157 EHIERRVsNAGGPPA (in vivo and in vitro); S239 GAKLRKVsKQEEASG (in vitro, cow kinase); S157 EHIERRVsNAGGPPA (in vitro, cow kinase); S239 GAKLRKVsKQEEASG (in vivo, rat kinase)
